A KEGG ortholog group

Pathways
* Cytokine-cytokine receptor interaction (map04060)

Diseases
* Tetralogy of Fallot (H00549)
* Complete transposition of the great arteries (H00550)
* Heterotaxy (H00632)
* Double-outlet right ventricle (H00918)
* Congenital asplenia (H01435)
* Congenital heart defects, multiple type (H02199)

Functional classification
* KEGG Orthology (KO) > Brite Hierarchies > Protein families: genetic information processing > Messenger RNA biogenesis
* KEGG Orthology (KO) > Brite Hierarchies > Protein families: signaling and cellular processes > Cytokines and neuropeptides
* Messenger RNA biogenesis > Eukaryotic type > mRNA surveillance and transport factors > Factors involved in mRNA localization > Factors that have mRNA localization signals
* Cytokines and neuropeptides > Cytokines > Transforming growth factors (RSTK binding)

Name of this ortholog: growth differentiation factor 1
KEGG ortholog K05495
Symbol: GDF1

Genes in model organisms
* Homo sapiens (human): GDF1
* Mus musculus (house mouse): Gdf1
* Rattus norvegicus (rat): Gdf1

References
* Lee SJ. Expression of growth/differentiation factor 1 in the nervous system: conservation of a bicistronic structure. Proc Natl Acad Sci U S A 88:4250-4 (1991) PMID:2034669
